sucrose alpha-glucosidase
Rhea reaction RHEA:33795

Enzyme classification: EC 3.2.1.48, sucrose alpha-glucosidase
Equation: sucrose + H2O = beta-D-fructose + alpha-D-glucose
Left side:
- sucrose: CHEBI:17992; formula C12H22O11, charge 0; SMILES OC[C@H]1O[C@@](CO)(O[C@H]2O[C@H](CO)[C@@H](O)[C@H](O)[C@H]2O)[C@@H](O)[C@@H]1O
- H2O [water]: CHEBI:15377; formula H2O, charge 0; SMILES O
Right side:
- beta-D-fructose [β-D-fructofuranose]: CHEBI:28645; formula C6H12O6, charge 0; SMILES OC[C@H]1O[C@](O)(CO)[C@@H](O)[C@@H]1O
- alpha-D-glucose [α-D-glucose]: CHEBI:17925; formula C6H12O6, charge 0; SMILES OC[C@H]1O[C@H](O)[C@H](O)[C@@H](O)[C@@H]1O
Reaction SMILES (left to right): OC[C@H]1O[C@@](CO)(O[C@H]2O[C@H](CO)[C@@H](O)[C@H](O)[C@H]2O)[C@@H](O)[C@@H]1O.[H]O[H]>>OC[C@H]1O[C@](O)(CO)[C@@H](O)[C@@H]1O.OC[C@H]1O[C@H](O)[C@H](O)[C@@H](O)[C@@H]1O
Status: approved, chemically balanced.
Gene Ontology function: GO:0004575 sucrose alpha-glucosidase activity
Cross-references: MetaCyc 3.2.1.48-RXN; KEGG R00802

Enzymes curated in Swiss-Prot (7 proteins, 7 organisms):
- Homo sapiens (Human): SI, Sucrase-isomaltase, intestinal (P14410; experimental; PMID:20356844)
- Rattus norvegicus (Rat): Si, Sucrase-isomaltase, intestinal (P23739; experimental; PMID:27480812)
- Schwanniomyces occidentalis (Yeast) (Debaryomyces occidentalis): INV, Invertase (P24133; physiological direction left-to-right; experimental; PMID:20181943)
- Mus musculus (Mouse): Sis, Sucrase-isomaltase, intestinal (B5THE3; by similarity)
- Oryctolagus cuniculus (Rabbit): SI, Sucrase-isomaltase, intestinal (P07768; by similarity)
- Suncus murinus (Asian house shrew) (Musk shrew): SI, Sucrase-isomaltase, intestinal (O62653; by similarity)
- Sus scrofa (Pig): SI, Sucrase-isomaltase, intestinal (P56729; by similarity)
